Curated chemical-gene interactions, Comparative Toxicogenomics Database
Organism: Homo sapiens

The compound binds to protein:
- VDR (PMID 10927029)

Interactions in context:
- the compound inhibits the reaction [Lipopolysaccharides results in increased expression of TNF mRNA] (PMID 11135059)
- the compound inhibits the reaction [Lipopolysaccharides results in increased expression of TNF protein] (PMID 11135059)

Compound: 1,24-dihydroxyvitamin D2 (MeSH C063087)
